mandelate racemase
KEGG ortholog K01781
Symbol: mdlA
EC: 5.1.2.2

Reactions catalysed
* (S)-Mandelate <=> (R)-Mandelate (R03791)
* (S)-4-Hydroxymandelate <=> (R)-4-Hydroxymandelate (R04161)

Pathways
* Aminobenzoate degradation (map00627)
* Microbial metabolism in diverse environments (map01120)

Functional classification
* Enzymes > 5. Isomerases > 5.1  Racemases and epimerases > 5.1.2  Acting on hydroxy acids and derivatives > 5.1.2.2  mandelate racemase

Cross-references
* GO: 0018838

References
* Tsou AY et al. Mandelate pathway of Pseudomonas putida: sequence relationships involving mandelate racemase, (S)-mandelate dehydrogenase, and benzoylformate decarboxylase and expression of benzoylformate decarboxylase in Escherichia coli. Biochemistry 29:9856-62 (1990) PMID:2271624
